CGAS-STING Pathway: Novel Perspectives in Liver Diseases
The cGAS-STING Pathway: Novel Perspectives in Liver Diseases. Dongwei Xu, et al. Front Immunol. 2021;12:682736. PMC8117096, F2

The cGAS-STING pathway in nonalcoholic fatty liver disease. A high-fat diet (HFD) causes steatosis, which induces mitochondrial stress damage in hepatocytes and subsequent releases of mitochondrial DNA (mtDNA) into the cytosol. Cytosolic mtDNA is recognized as an endogenous DAMP, which activates the cGAS-STING pathway and induces the IRF3 signaling to promote transcription of type I IFNs. Activation of the cGAS-STING pathway also induces the NF-κB signaling to produce proinflammatory cytokines, which triggers hepatic inflammatory responses. Moreover, proinflammatory cytokines activate macrophage function and produce TGF-β1, which activates hepatic stellate cells (HSCs) and promotes liver fibrosis in NASH.
